Pathway figure: Illustration of key metabolic pathways that were altered in the hindbrain of twitcher, an authentic mouse model of Krabbe disease
Paper: Metabolic profiling reveals biochemical pathways and potential biomarkers associated with the pathogenesis of Krabbe disease. Nadav I. Weinstock, et al. J Neurosci Res. ;94(11):1094-1107. PMC5027975, F6

Caption: Illustration of key metabolic pathways that were altered in the hindbrain of twitcher, an authentic mouse model of Krabbe disease. For simplicity, not all biochemical steps or enzymes involved in the metabolic pathways are shown. We found that glycolysis and gluconeogenesis (A), the pentose phosphate pathway (B), membrane lipid homeostasis (C), and branched-chain amino acid metabolism (D) are all involved in the pathogenesis of the twitcher mice.
